MNXR104195: Chondroitin 6-sulfotransferase, Golgi apparatus

Reaction: Chondroitin sulfate C (GalNAc6S-GlcA), precursor 3 + 3'-phosphoadenylyl sulfate = adenosine 3',5'-bisphosphate + Chondroitin sulfate C (GalNAc6S-GlcA) proteoglycan
Not balanced or not checked.

The same reaction in each source database:
- BiGG S6T20g (Chondroitin 6-sulfotransferase, Golgi apparatus): H+ + Chondroitin sulfate C (GalNAc6S-GlcA) proteoglycan + Adenosine 3',5'-bisphosphate = Chondroitin sulfate C (GalNAc6S-GlcA), precursor 3 + 3'-Phosphoadenylyl sulfate
